Glycosphingolipid biosynthesis-globo series in Homo sapiens
Subsystem of Human-GEM, a genome-scale metabolic model of Homo sapiens. It holds 11 reactions and 14 genes.

reaction | equation | compartment | EC | gene rule | PMID
globotriaosylceramide 3-beta-N-acetylgalactosaminyltransferase (globotriaosylceramide) | globotriaosylceramide + UDP-N-acetyl-D-galactosamine → globoside + H+ + UDP | lysosome | 2.4.1.79 | - | -
alpha 1,4-galactosyltransferase (P blood group) (LacCer pool) | LacCer pool + UDP-galactose → globotriaosylceramide + H+ + UDP | cytosol | 2.4.1.228 | A4GALT | -
galactosidase alpha (globotriaosylceramide) | globotriaosylceramide + H2O → galactose + LacCer pool | cytosol | 3.2.1.22 | GLA | -
globotriaosylceramide 3-beta-N-acetylgalactosaminyltransferase (globotriaosylceramide) | globotriaosylceramide + UDP-N-acetyl-D-galactosamine → globoside + H+ + UDP | cytosol | 2.4.1.79 | - | -
beta-N-acetylhexosaminidase (globoside) | globoside + H2O → globotriaosylceramide + N-acetylgalactosamine | cytosol | 3.2.1.52 | HEXB or HEXD or HEXA | -
beta-1,3-galactosyltransferase (globoside) | globoside + UDP-galactose → galactosylgloboside + H+ + UDP | cytosol | 2.4.1.- | B3GALT5 | -
beta-galactoside alpha-2,3-sialyltransferase (galactosylgloboside to monosialylgalactosylgloboside) | CMP-N-acetylneuraminate + galactosylgloboside → CMP + H+ + monosialylgalactosylgloboside | cytosol | 2.4.3.4 | ST3GAL1 or ST3GAL4 or ST3GAL2 | -
ST8 alpha-N-acetyl-neuraminide alpha-2,8-sialyltransferase (G00098) | CMP-N-acetylneuraminate + monosialylgalactosylgloboside → CMP + H+ + V3(NeuAc)2-Gb5Cer | cytosol | 2.4.3.8 | ST8SIA1 | -
type 1 galactoside alpha-(1,2)-fucosyltransferase (galactosylgloboside to globo-H) | galactosylgloboside + GDP-L-fucose → GDP + globo-H + H+ | cytosol | 2.4.1.69 | FUT1 or FUT2 | -
globoside alpha-N-acetylgalactosaminyltransferase to IV3GalNAca-Gb4Cer | globoside + UDP-N-acetyl-D-galactosamine → H+ + IV3GalNAca-Gb4Cer + UDP | cytosol | 2.4.1.88 | GBGT1 | -
alpha-N-acetylgalactosaminidase (IV3GalNAca-Gb4Cer) | H2O + IV3GalNAca-Gb4Cer → globoside + N-acetylgalactosamine | cytosol | 3.2.1.49 | NAGA | -